Category: PMG
Organism: Homo sapiens
Source: UniProt family, family

Members (10):
- KRTAP11-1, KRTAP13-1, KRTAP13-2, KRTAP13-3, KRTAP13-4, KRTAP15-1, KRTAP24-1, KRTAP25-1, KRTAP26-1, KRTAP27-1